A KEGG reference pathway (all organisms)

Compounds:
- Arachidonate (C00219)
- Prostaglandin H2 (C00427)
- Leukotriene A4 (C00909)
- Leukotriene B4 (C02165)
- Thromboxane A2 (C02198)
- 5(S)-HPETE (C05356)
- Prostaglandin G2 (C05956)

Name of this pathway: Eicosanoids
KEGG reference pathway map07034
Class: Pathway map

Related pathways:
- Arachidonic acid metabolism (map00590)
- Neuroactive ligand-receptor interaction (map04080)
- Fc epsilon RI signaling pathway (map04664)
- Prostaglandins (map07035)

References:
- Fukai S. [New Drugs Today (6th ed)] (In Japanese) Jiho (1995)
- David AW et al. Foye's Principles of Medicinal Chemistry (5th ed) Lippincott Williams & Wilkins (2002)
- Hardman JG et al. Goodman & Gilman's The Pharmacological Basis of Therapeutics (10th ed) McGraw-Hill (2001)
- Walter S. Drug Discovery: A History Wiley (2005)
- Japan Pharmaceutical Association (ed). [Face of Medecine: Structure Activity Relationship] (In Japanese) Yakuji Nippo (1999)
- Tanaka C and Kato R (eds). [New Pharmacology (4th ed)] (In Japanese) Nankodo (2002)
- Collins PW and Djuric SW. Synthesis of therapeutically useful prostaglandin and prostacyclin analogs. Chem Rev 93:1533-1564 (1993) doi:10.1021/cr00020a007
- Dogne JM et al. Therapeutic potential of thromboxane inhibitors in asthma. Expert Opin Investig Drugs 11:275-81 (2002) doi:10.1517/13543784.11.2.275
- McMillan RM. Leukotrienes in respiratory disease. Paediatr Respir Rev 2:238-44 (2001) doi:10.1053/prrv.2001.0146
- PubMed ids linked to this entry: 11829716, 12052325
